Regulon: ROF1 regulon (part 1 of 2)
Species: Saccharomyces cerevisiae S288c
Database: YEASTRACT+
Systematic name: YHR177W
Product: Rof1p
Targets: 2723 genes: 0 with DNA binding evidence, 2723 with expression evidence, 0 with both
Sign: positive means that the factor raises the gene's expression

RNA-seq - wt vs TF overexpression (indirect evidence; Cromie 2017, PMID 28673928). Strain F45. Condition: 4 days growth YPD, 30.C. Genes negatively regulated (29):
YBR099C, DFP3, YDL041W, PRM7, YDR413C, YDR467C, BRP1, YGR137W, YGR259C, YIL102C, YIL100W, IRC9, YKL202W, YKL030W, YLL037W, YLR349W, NGK1, YMR007W, YMR173W-A, YMR194C-A, YNL174W, YNL114C, YOL150C, YOL013W-A, YPL185W,
ECM23, YBL053W, YMR315W-A, YJL047C-A

RNA-seq - wt vs TF overexpression (indirect evidence; Cromie 2017, PMID 28673928). Strain F45. Condition: 4 days growth YPD, 30.C. Genes positively regulated (19):
YDR008C, YDR133C, YDR193W, YHR049C-A, YHR095W, YIL141W, YJL152W, DAN4, YKL070W, YKL031W, YLR416C, YLR463C, BIO5, YOL085C, YOR024W, YPL062W, SMK1, YGR146C-A, YLR154W-E

RNA-seq analysis - TF Over-expression vs WT (indirect evidence; Cromie 2017, PMID 28673928). Strain F45. Condition: Yeast cultures were grown in synthetic (SM) or rich (YP) medium to OD 600 of 1.0. Genes positively regulated (1315):
SEO1, PBY1, YBR096W, ALG1, LYS2, TKL2, GRS1, PTC4, CKS1, ATG42, IRA1, RTC2, YSW1, IFA38, EXO5, PEX32, SWD3, FZO1, RIM2, PGI1, YBR197C, KTR4, KTR3, FTH1, DUR12,
ERV15, HPC2, PYC2, PDB1, PCS60, ROT2, ARC40, VHC1, PRP5, AAG1, THI2, GPX2, HIS7, SPO23, DUT1, SHM1, CHK1, RIF1, PPS1, DUG2, APE3, PCA1, MAL31, GEX1, MRC1,
LRE1, EMC1, YCL042W, GLK1, ATG22, HIS4, FRM2, KCC4, LEU2, NFS1, STP22, LDB16, RER1, SAT4, ADP1, POL4, CWH43, HSP30, YCR023C, SLM5, PMP1, NPP1, SYP1, ELO2, PHO87,
PER1, RRT12, HCM1, SED4, ATG15, CPR4, ERS1, PTC6, SRB8, TUP1, RDS1, COS7, LRG1, WHI4, FMP45, CDC13, YDL211C, UGA4, HEM3, ACK1, YDL199C, GGC1, SEC31, SNF3, UFD2,
RBS1, PPH22, VMA1, PCL9, GLT1, SFA1, CDC9, ENT1, RPN5, COP1, CDC53, CDC48, SNA4, UBP1, CYK3, QRI1, DUN1, PMT1, PMT5, UBX3, VAM6, AHK1, IDP1, USO1, PSA1,
KNH1, NAT1, GPR1, SLM3, MPS1, MRX9, RTK1, DIA3, OSH2, ERP3, TSC13, MED2, MCD1, RMD1, REG1, PST2, MRH1, EHD3, ENA2, BAP3, HEM12, DBF4, YOS9, LCB2, SED1,
PDC2, TVP23, SLU7, ILT1, STE5, TMS1, TMN2, TRS85, FOB1, PDS1, VBA4, YDR124W, SWF1, ARO1, YCF1, MKC7, KGD2, NUM1, HOM2, SAC3, SEC7, SDH4, SLY1, VPS64, COQ4,
MSC2, UME6, ADR1, RAD9, GTB1, CRF1, HTB1, ADK1, PCF11, HEM1, LYS4, FMN1, MRPL7, SEC26, AMD2, MNN10, VHS1, AKR1, HEL2, PHM6, DPP1, HRQ1, SSD1, ATP5, GPI11,
RSC3, PFU1, PMT7, GIC2, SUM1, TFB1, HIM1, MCM21, MRPL35, YSP2, GPI8, MSN5, PAL1, YPS7, ATP22, TRP4, SPC110, BCS1, ARH1, RGA2, ARO10, EFT2, CIN10, UBA2, URH1,
DIT1, RPB7, PDR15, TRS120, SIZ1, STE14, DFM1, ERD1, SIP1, CYM1, GPI17, THI74, DOT1, SSN2, YHP1, PPN1, NHX1, PFA5, PKH3, UGO1, ITR1, PLM2, GIN4, URC2, SPS1,
HLR1, STL1, PAD1, YDR541C, AVT2, CIN8, POL5, MAK10, AFG1, RML2, GTA1, UTR2, ANP1, UTR5, SPF1, BUD16, VMA3, YEL025C, RIP1, GEA2, URA3, PXP1, NPP2, VAC8, GLC3,
VAB2, YEA4, MNN1, FMP52, YND1, SEC3, BIM1, ISC1, RPN3, CHO1, MIG3, FIR1, YEN1, ARG56, RNR1, ALD5, PTP3, SER3, ILV1, AIM10, DOT6, KAP123, SWI4, SLX8, SHO1,
AVT6, YCK3, DSE1, RSP5, SAK1, PMD1, GDI1, YER158C, DNF1, GRX4, BMH1, FMP10, YRF1-2, YFL068W, SEC53, OTU1, FET5, YFL040W, ACT1, TUB2, RIM15, AGX1, CAK1, STE2, BST1,
LPD1, SMC1, SAD1, YFR006W, IOC3, AIP5, CSS2, ROG3, LSB3, CDC14, IRC5, SAP155, KEG1, MRX20, BNA6, PRE4, RET2, YPS5, YGL258W-A, FZF1, HXK2, HFM1, KAP114, CSE1, MTO1,
YGL235W, ADE57, SAP4, VID30, VRG4, SDT1, COG1, CLG1, VAM7, SPT16, CHC1, ARO8, EMP24, MDS3, DSD1, YGL193C, IME4, TPN1, TOS3, MPT5, XRN1, PMR1, AIM14, AMS1, NUT1,
MRF1, GPI10, YGL140C, FLC3, SEC27, SNF4, YGL114W, SLD3, VPS73, VPS45, PAN2, SPC105, NUP145, MAD1, GUP1, MIY3, HNM1, SGF73, MRH4, PYC1, YBP2, GEP7, OCH1, SCW11, CWH41,
STT3, KAP122, ERG4, MPO1, LEU1, PMA1, MSB2, YGR017W, MTL1, YGR025W, YGR026W, GSC2, ORM1, NQM1, VHT1, ROM1, PIL1, NNF2, UTP22, ESP1, PCP1, VOA1, CLB1, CLB6, DAM1,
NUP57, MEP1, ASN2, PHB1, CAF130, CHO2, PSD2, PBP1, RNR4, TIM13, UBR1, TFG1, CRH1, PMT6, YGR201C, ADE3, RPS0A, GPI1, CCH1, TOS2, AZR1, DIE2, PHO81, SPG1, PFK1,
BRF1, GCN5, COQ6, TNA1, APL6, SAY1, CWC22, MAL13, MAL11, COS8, MUP3, ECM29, OCA5, WSC4, YHL017W, LAG1, NEM1, TDA3, ARG4, DED81, RPN1, DAP2, YHR033W, NEL1, MSC7,
INM1, SMF2, RSC30, GIC1, SSZ1, OSH3, QNS1, YHR078W, LAM4, STE12, NAM8, MSR1, SFB3, TRA1, GGA2, ERP5, YHR112C, SET1, LSM12, EPT1, YHR131C, ECM14, ARO9, DSE2, DCD1,
SKG6, MTC6, RTT107, LAM1, YAP1801, SPC97, ROF1, SVP26, MDM31, MNL1, BAT1, PHO12, VTH1, CSS1, YIL163C, SUC2, COA1, UBP7, MLP2, SLN1, ATG32, AXL2, TMA108, FLX1, FKH1,
MET18, STH1, KGD1, QDR2, HIS5, YIL108W, PFK26, SGA1, LYS12, AVT7, AIM19, RPN2, YIL067C, YIL059C, DFG10, NEO1, SYG1, MET30, APQ12, TED1, SSM4, IRR1, VID28, MNT3, PDR11,
YIA6, EPS1, INP51, MPH1, PRI1, SEC11, DAL2, LYS1, YPS6, OPT1, NUC1, ECM25, ACO2, UBP12, YJL193W, SOP4, SWE1, MNN11, RBH1, ATG27, FAR1, SSY5, TIF2, LCB3, YJL132W,
URA2, TRK1, YJL118W, ASF1, SET4, MEF2, PHS1, RNR2, RRN7, BBC1, TPH3, CCT3, VTC4, SYS1, OST1, AVT1, SAG1, POL31, MET3, GPI14, ILV3, TES1, MDE1, RBH2, CPR7,
RAV1, MLO127, GEF1, POL32, VPS55, OSM1, NTA1, OPI3, MIR1, YJR079W, AIM24, URA8, ADO1, CPA2, ATP2, YJR124C, VPS70, SGM1, MET5, IML1, HOM6, HIR3, PMT4, YJR149W, SOR1,
SRY1, OXP1, SAC1, TRP3, UBA1, STE6, EMC3, TOR2, MST1, FAS1, LST4, MCD4, PIR1, APE2, RSM22, SRP102, AVT3, SDH3, TGL1, APL2, OCT1, RAD27, ABF1, SLD2, AAT1,
SEG2, HSL1, YPF1, BUD2, CYT2, MDH1, PSG1, AAN1, LHS1, STB6, NUP100, MNR2, MSN4, FBA1, NUP120, DEF1, ELM1, DCW1, RGT1, TUL1, TTI1, TFA1, GPX1, SWD2, PUT3,
PRP40, BYE1, VPS1, OSH6, YKR015C, YKR018C, RQT4, SAP190, SPC34, PLN1, HFL1, MRS4, YSR3, TIF1, PAM17, CCP1, GPT2, MSA2, TRZ1, NUP133, PRP16, PTR2, MLP1, YLL054C, FRE6,
YBT1, SDH2, GPI13, SPA2, BPT1, LMO1, SPO75, SFI1, DNM1, YLR001C, THI73, POM34, YEH2, YLR030W, RSC58, SMF3, RIC1, STU2, YLR046C, FRE8, MLO50, MNL2, PET309, MEF1, LAM6,
FMP25, EMP70, RAX2, SMC4, GAA1, ALT1, XDJ1, GEP5, SUL2, CHA4, CDC45, AVL9, CFT2, SLS1, YLR152C, MAS1, SWI6, TOS4, ENT2, HRD3, TUB4, FRE1, CCC1, BNA5, THI7,
CSC1, ERF2, RCK2, CQD2, GSY2, RED1, CMG1, PIG1, CTS1, GUF1, SEC72, EXG1, MET17, ACO1, STT4, IMH1, CDC25, SFH1, SPO77, FKS1, LUG1, BUD8, STE11, ELO3, VID22,
PSY3, CTF3, SMC6, STE23, ART10, ATP10, CST9, SFP1, SEI1, CTR3, URA4, DCK1, ATG17, SEN1, VMA6, HMG2, SST2, PDP3, GAB1, RSC9, PHO84, NAB6, MDM1, NUP188, ARG81,
VPS9, WAR1, SMA2, ORC1, OGG1, NTE1, YML053C, SUR7, GAL80, RSE1, PRP39, YMD8, AMD1, NDC1, USA1, YOX1, OST6, YML018C, PSP2, PPZ1, SPT5, CDC5, TAF4, PLB2, PLB1,
ANY1, CLU1, SEC59, SOK2, IMP2, MSN2, ARA2, NUP116, CSM3, STV1, RCO1, PDS5, CTF18, VBA1, YTA12, AIP1, CTF13, ATP25, YMR114C, SPC24, SHH3, ASI1, ADE17, STO1, POM152,
REC114, RIM11, FDO1, LDO45, LDO16, YMR155W, DNF3, HOT1, ECM5, SPT21, YMR181C, RGM1, SPG5, YMR196W, CLN1, TOM40, PFK2, HFA1, EFR3, GAS3, ESC1, FMP42, ZRC1, PET111, RRN9,
RCE1, CAT8, YKU70, ABZ2, PRC1, FKS3, GAS1, YMR317W, YRF1-6, AAD14, PEX6, EGT2, PFA3, LEM3, ABH1, PHA2, SKP2, MCK1, BXI1, TOS6, RIM21, MID1, CAF40, SEC21, WSC2,
MET2, BOR1, TOF1, SEC2, PIK1, YIF1, POL2, ORC5, SIP3, FOL1, SLA2, NAR1, KEX2, YTP1, BNI4, ALG9, PPN2, SSB2, WHI3, YNL190W, KAR1, NPR1, TDA7, APC1, PSD1,
SKO1, YGP1, YCK2, MPF1, MEP2, SRV2, YNL134C, CPT1, YNL115C, LEU4, POL1, AVT4, OCA1, YNL095C, TOP2, MKT1, EOS1, MLF3, MSK1, LAT1, SUN4, POR1, COX5A, COG5, SFB2,
ALG11, YNL046W, IDH1, HHF2, SAM50, PUB1, HEF3, ASI3, NRM1, ACC1, YNR021W, ALG12, ABZ1, PET494, LYS9, BRE5, POP2, BIO3, YNR061C, YNR065C, DSE4, YNR071C, YNR077C, HPF1, FRE7,
SPT20, CTR9, RTC1, SMF1, YOL107W, ITR2, PKH2, HMI1, YPQ1, SPO21, MSH2, MDM20, YOL075C, RIB2, APM4, PRS5, MAM3, ARG1, YOL057W, THI20, DDR2, GSH2, RRT8, NGL1, GAS5,
MDM38, LAG2, TAT2, TOS7, ESC8, PLB3, CSI2, PFA4, PHO80, ALG6, AUS1, RTS1, ERP4, PET127, DFG16, AKR2, VHS3, ALG8, NRT1, SGO1, ATX2, OST3, TCB1, YVC1, ECM3,
CMR2, NUP1, KTR1, INP53, CEX1, RPO31, RPT5, RTC5, UBP2, EFT1, SIA1, LSC1, ELG1, MDM32, SMP3, RPB2, ALE1, SER1, YOR186W, TUF1, SPR1, SLK19, STE13, MCT1, ODC2,
HER1, MCP1, MKK1, KIN4, DGA1, SEC63, TRE2, GCD1, RPN8, GPN2, PNT1, PAC1, VPH1, TPO4, RIM20, YPK9, YOR292C, TIM18, SPS4, GNT1, PMT3, LDB19, MYO2, SCD5, MRS2,
ALA1, KRE5, YOR342C, CIN1, MSC6, GDS1, PIP2, NUD1, ATF1, FRE5, FDH1, FEX1, YRF1-7, PBI1, MDL2, YPL264C, FUM1, CLN2, BBP1, HFI1, HUT1, USV1, FMP40, PCL8, THI6,
RKM1, TYW1, YIG1, APL5, GUP2, MF(ALPHA)1, MRN1, PPQ1, COX10, OYE3, BEM4, PEP4, RAD53, KES1, GIP3, TBF1, HHO1, KAP120, HOS3, BEM3, MSY1, EEB1, SSU1, GLR1, YDC1,
GPI2, GCR1, YTA6, UBP16, RGL1, MNN9, SSN3, ISM1, PMA2, SVL3, SMA1, VTC3, CTF19, SWI1, HST2, RRP12, NCR1, YPR003C, AIM45, MCM4, AGC1, SDD4, YME1, SRO7, MSF1,
ATG11, YPR063C, TKL1, GRS2, YPR089W, NVJ2, TMH18, RGC1, HOB2, THI22, AXL1, CTR1, ANT1, CTF4, MEP3, LOA1, KAR3, ASN1, YPR147C, NCE102, TPO3, TDA6, KRE6, GPH1, BET2,
GDB1, ATG13, PZF1, OPT2, HRA1, GDH3, CNE1, GEM1, ERV46, CDC24, GIP4, DRS2, LTE1, PMT2, FUN26, CCR4, PSK1, TPD3, SPO7, ERP2, TFC3, ERP1, SWD1, RFA1, FLO1,
SRO77, SEA4, RTG3, SFT2, ATP1, AVT5, BOI1, PET112, NUP170, ILS1, UBP13, SEF1, KIP1, SHP1, PTC3, SAS3, MOH1, RRT1, EDE1, COR1, NCL1, PIM1, RFT1, PEP1, SCT1,
LAA2, HTA2, HTB2, NTH2, COQ1, UGA2, HHF1, GAL10, CHS3, YPK3, CDS1, EDS1, CSG2, SCO1, ATP3, FAT1, QDR3, TCM62, REB1, YRO2, AKL1, BAP2, PFF1, ECM33, SPT7,
IST2, POL30, TOK1, SRS2, GWT1, DPB11, ARP4, NET1, SMC3, YJL068C, COA3, LAS21, NUP82, BNA3, YHC3, BIT61, TDH1, IRC8, SDH9, NUP192, VPS53, YBR221W-A, YDR098C-B, YDR098C-A, CSH1,
YDR316W-B, YDR365W-B, YER160C, YER138C, YGR035W-A, YHR175W-A, YLR157C-B, YLR035C-A, YLR154C-H, YLR157C-A, RRT15, YLR227W-B, YLR285C-A, YMR045C, YNL277W-A, YNL284C-B, YOL038C-A, MIP6, YOR142W-B, YPR158C-D, YPR137C-B, AAP1, SNR51, SNR64, YBR012W-B,
YDR210C-D, YDR210W-B, YDR261C-D, YGR161W-B, YNL054W-B, YOR192C-B, YPR158W-B, YNCJ0006W, YDR524W-C, RUF21, RDN5-1, RDT1, YCL048W-A, YGL194C-A, RDN5-2

RNA-seq analysis - TF Over-expression vs WT (indirect evidence; Cromie 2017, PMID 28673928). Strain F45. Condition: 4 days of growth on YPD (with 2% glucose plus G418 to maintain plasmid selection) plates at 30 °C. Transcription factor gene overexpression. Genes positively regulated (1315):
SEO1, PBY1, YBR096W, ALG1, LYS2, TKL2, GRS1, PTC4, CKS1, ATG42, IRA1, RTC2, YSW1, IFA38, EXO5, PEX32, SWD3, FZO1, RIM2, PGI1, YBR197C, KTR4, KTR3, FTH1, DUR12,
ERV15, HPC2, PYC2, PDB1, PCS60, ROT2, ARC40, VHC1, PRP5, AAG1, THI2, GPX2, HIS7, SPO23, DUT1, SHM1, CHK1, RIF1, PPS1, DUG2, APE3, PCA1, MAL31, GEX1, MRC1,
LRE1, EMC1, YCL042W, GLK1, ATG22, HIS4, FRM2, KCC4, LEU2, NFS1, STP22, LDB16, RER1, SAT4, ADP1, POL4, CWH43, HSP30, YCR023C, SLM5, PMP1, NPP1, SYP1, ELO2, PHO87,
PER1, RRT12, HCM1, SED4, ATG15, CPR4, ERS1, PTC6, SRB8, TUP1, RDS1, COS7, LRG1, WHI4, FMP45, CDC13, YDL211C, UGA4, HEM3, ACK1, YDL199C, GGC1, SEC31, SNF3, UFD2,
RBS1, PPH22, VMA1, PCL9, GLT1, SFA1, CDC9, ENT1, RPN5, COP1, CDC53, CDC48, SNA4, UBP1, CYK3, QRI1, DUN1, PMT1, PMT5, UBX3, VAM6, AHK1, IDP1, USO1, PSA1,
KNH1, NAT1, GPR1, SLM3, MPS1, MRX9, RTK1, DIA3, OSH2, ERP3, TSC13, MED2, MCD1, RMD1, REG1, PST2, MRH1, EHD3, ENA2, BAP3, HEM12, DBF4, YOS9, LCB2, SED1,
PDC2, TVP23, SLU7, ILT1, STE5, TMS1, TMN2, TRS85, FOB1, PDS1, VBA4, YDR124W, SWF1, ARO1, YCF1, MKC7, KGD2, NUM1, HOM2, SAC3, SEC7, SDH4, SLY1, VPS64, COQ4,
MSC2, UME6, ADR1, RAD9, GTB1, CRF1, HTB1, ADK1, PCF11, HEM1, LYS4, FMN1, MRPL7, SEC26, AMD2, MNN10, VHS1, AKR1, HEL2, PHM6, DPP1, HRQ1, SSD1, ATP5, GPI11,
RSC3, PFU1, PMT7, GIC2, SUM1, TFB1, HIM1, MCM21, MRPL35, YSP2, GPI8, MSN5, PAL1, YPS7, ATP22, TRP4, SPC110, BCS1, ARH1, RGA2, ARO10, EFT2, CIN10, UBA2, URH1,
DIT1, RPB7, PDR15, TRS120, SIZ1, STE14, DFM1, ERD1, SIP1, CYM1, GPI17, THI74, DOT1, SSN2, YHP1, PPN1, NHX1, PFA5, PKH3, UGO1, ITR1, PLM2, GIN4, URC2, SPS1,
HLR1, STL1, PAD1, YDR541C, AVT2, CIN8, POL5, MAK10, AFG1, RML2, GTA1, UTR2, ANP1, UTR5, SPF1, BUD16, VMA3, YEL025C, RIP1, GEA2, URA3, PXP1, NPP2, VAC8, GLC3,
VAB2, YEA4, MNN1, FMP52, YND1, SEC3, BIM1, ISC1, RPN3, CHO1, MIG3, FIR1, YEN1, ARG56, RNR1, ALD5, PTP3, SER3, ILV1, AIM10, DOT6, KAP123, SWI4, SLX8, SHO1,
AVT6, YCK3, DSE1, RSP5, SAK1, PMD1, GDI1, YER158C, DNF1, GRX4, BMH1, FMP10, YRF1-2, YFL068W, SEC53, OTU1, FET5, YFL040W, ACT1, TUB2, RIM15, AGX1, CAK1, STE2, BST1,
LPD1, SMC1, SAD1, YFR006W, IOC3, AIP5, CSS2, ROG3, LSB3, CDC14, IRC5, SAP155, KEG1, MRX20, BNA6, PRE4, RET2, YPS5, YGL258W-A, FZF1, HXK2, HFM1, KAP114, CSE1, MTO1,
YGL235W, ADE57, SAP4, VID30, VRG4, SDT1, COG1, CLG1, VAM7, SPT16, CHC1, ARO8, EMP24, MDS3, DSD1, YGL193C, IME4, TPN1, TOS3, MPT5, XRN1, PMR1, AIM14, AMS1, NUT1,
MRF1, GPI10, YGL140C, FLC3, SEC27, SNF4, YGL114W, SLD3, VPS73, VPS45, PAN2, SPC105, NUP145, MAD1, GUP1, MIY3, HNM1, SGF73, MRH4, PYC1, YBP2, GEP7, OCH1, SCW11, CWH41,
STT3, KAP122, ERG4, MPO1, LEU1, PMA1, MSB2, YGR017W, MTL1, YGR025W, YGR026W, GSC2, ORM1, NQM1, VHT1, ROM1, PIL1, NNF2, UTP22, ESP1, PCP1, VOA1, CLB1, CLB6, DAM1,
NUP57, MEP1, ASN2, PHB1, CAF130, CHO2, PSD2, PBP1, RNR4, TIM13, UBR1, TFG1, CRH1, PMT6, YGR201C, ADE3, RPS0A, GPI1, CCH1, TOS2, AZR1, DIE2, PHO81, SPG1, PFK1,
BRF1, GCN5, COQ6, TNA1, APL6, SAY1, CWC22, MAL13, MAL11, COS8, MUP3, ECM29, OCA5, WSC4, YHL017W, LAG1, NEM1, TDA3, ARG4, DED81, RPN1, DAP2, YHR033W, NEL1, MSC7,
INM1, SMF2, RSC30, GIC1, SSZ1, OSH3, QNS1, YHR078W, LAM4, STE12, NAM8, MSR1, SFB3, TRA1, GGA2, ERP5, YHR112C, SET1, LSM12, EPT1, YHR131C, ECM14, ARO9, DSE2, DCD1,
SKG6, MTC6, RTT107, LAM1, YAP1801, SPC97, ROF1, SVP26, MDM31, MNL1, BAT1, PHO12, VTH1, CSS1, YIL163C, SUC2, COA1, UBP7, MLP2, SLN1, ATG32, AXL2, TMA108, FLX1, FKH1,
MET18, STH1, KGD1, QDR2, HIS5, YIL108W, PFK26, SGA1, LYS12, AVT7, AIM19, RPN2, YIL067C, YIL059C, DFG10, NEO1, SYG1, MET30, APQ12, TED1, SSM4, IRR1, VID28, MNT3, PDR11,
YIA6, EPS1, INP51, MPH1, PRI1, SEC11, DAL2, LYS1, YPS6, OPT1, NUC1, ECM25, ACO2, UBP12, YJL193W, SOP4, SWE1, MNN11, RBH1, ATG27, FAR1, SSY5, TIF2, LCB3, YJL132W,
URA2, TRK1, YJL118W, ASF1, SET4, MEF2, PHS1, RNR2, RRN7, BBC1, TPH3, CCT3, VTC4, SYS1, OST1, AVT1, SAG1, POL31, MET3, GPI14, ILV3, TES1, MDE1, RBH2, CPR7,
RAV1, MLO127, GEF1, POL32, VPS55, OSM1, NTA1, OPI3, MIR1, YJR079W, AIM24, URA8, ADO1, CPA2, ATP2, YJR124C, VPS70, SGM1, MET5, IML1, HOM6, HIR3, PMT4, YJR149W, SOR1,
SRY1, OXP1, SAC1, TRP3, UBA1, STE6, EMC3, TOR2, MST1, FAS1, LST4, MCD4, PIR1, APE2, RSM22, SRP102, AVT3, SDH3, TGL1, APL2, OCT1, RAD27, ABF1, SLD2, AAT1,
SEG2, HSL1, YPF1, BUD2, CYT2, MDH1, PSG1, AAN1, LHS1, STB6, NUP100, MNR2, MSN4, FBA1, NUP120, DEF1, ELM1, DCW1, RGT1, TUL1, TTI1, TFA1, GPX1, SWD2, PUT3,
PRP40, BYE1, VPS1, OSH6, YKR015C, YKR018C, RQT4, SAP190, SPC34, PLN1, HFL1, MRS4, YSR3, TIF1, PAM17, CCP1, GPT2, MSA2, TRZ1, NUP133, PRP16, PTR2, MLP1, YLL054C, FRE6,
YBT1, SDH2, GPI13, SPA2, BPT1, LMO1, SPO75, SFI1, DNM1, YLR001C, THI73, POM34, YEH2, YLR030W, RSC58, SMF3, RIC1, STU2, YLR046C, FRE8, MLO50, MNL2, PET309, MEF1, LAM6,
FMP25, EMP70, RAX2, SMC4, GAA1, ALT1, XDJ1, GEP5, SUL2, CHA4, CDC45, AVL9, CFT2, SLS1, YLR152C, MAS1, SWI6, TOS4, ENT2, HRD3, TUB4, FRE1, CCC1, BNA5, THI7,
CSC1, ERF2, RCK2, CQD2, GSY2, RED1, CMG1, PIG1, CTS1, GUF1, SEC72, EXG1, MET17, ACO1, STT4, IMH1, CDC25, SFH1, SPO77, FKS1, LUG1, BUD8, STE11, ELO3, VID22,
PSY3, CTF3, SMC6, STE23, ART10, ATP10, CST9, SFP1, SEI1, CTR3, URA4, DCK1, ATG17, SEN1, VMA6, HMG2, SST2, PDP3, GAB1, RSC9, PHO84, NAB6, MDM1, NUP188, ARG81,
VPS9, WAR1, SMA2, ORC1, OGG1, NTE1, YML053C, SUR7, GAL80, RSE1, PRP39, YMD8, AMD1, NDC1, USA1, YOX1, OST6, YML018C, PSP2, PPZ1, SPT5, CDC5, TAF4, PLB2, PLB1,
ANY1, CLU1, SEC59, SOK2, IMP2, MSN2, ARA2, NUP116, CSM3, STV1, RCO1, PDS5, CTF18, VBA1, YTA12, AIP1, CTF13, ATP25, YMR114C, SPC24, SHH3, ASI1, ADE17, STO1, POM152,
REC114, RIM11, FDO1, LDO45, LDO16, YMR155W, DNF3, HOT1, ECM5, SPT21, YMR181C, RGM1, SPG5, YMR196W, CLN1, TOM40, PFK2, HFA1, EFR3, GAS3, ESC1, FMP42, ZRC1, PET111, RRN9,
RCE1, CAT8, YKU70, ABZ2, PRC1, FKS3, GAS1, YMR317W, YRF1-6, AAD14, PEX6, EGT2, PFA3, LEM3, ABH1, PHA2, SKP2, MCK1, BXI1, TOS6, RIM21, MID1, CAF40, SEC21, WSC2,
MET2, BOR1, TOF1, SEC2, PIK1, YIF1, POL2, ORC5, SIP3, FOL1, SLA2, NAR1, KEX2, YTP1, BNI4, ALG9, PPN2, SSB2, WHI3, YNL190W, KAR1, NPR1, TDA7, APC1, PSD1,
SKO1, YGP1, YCK2, MPF1, MEP2, SRV2, YNL134C, CPT1, YNL115C, LEU4, POL1, AVT4, OCA1, YNL095C, TOP2, MKT1, EOS1, MLF3, MSK1, LAT1, SUN4, POR1, COX5A, COG5, SFB2,
ALG11, YNL046W, IDH1, HHF2, SAM50, PUB1, HEF3, ASI3, NRM1, ACC1, YNR021W, ALG12, ABZ1, PET494, LYS9, BRE5, POP2, BIO3, YNR061C, YNR065C, DSE4, YNR071C, YNR077C, HPF1, FRE7,
SPT20, CTR9, RTC1, SMF1, YOL107W, ITR2, PKH2, HMI1, YPQ1, SPO21, MSH2, MDM20, YOL075C, RIB2, APM4, PRS5, MAM3, ARG1, YOL057W, THI20, DDR2, GSH2, RRT8, NGL1, GAS5,
MDM38, LAG2, TAT2, TOS7, ESC8, PLB3, CSI2, PFA4, PHO80, ALG6, AUS1, RTS1, ERP4, PET127, DFG16, AKR2, VHS3, ALG8, NRT1, SGO1, ATX2, OST3, TCB1, YVC1, ECM3,
CMR2, NUP1, KTR1, INP53, CEX1, RPO31, RPT5, RTC5, UBP2, EFT1, SIA1, LSC1, ELG1, MDM32, SMP3, RPB2, ALE1, SER1, YOR186W, TUF1, SPR1, SLK19, STE13, MCT1, ODC2,
HER1, MCP1, MKK1, KIN4, DGA1, SEC63, TRE2, GCD1, RPN8, GPN2, PNT1, PAC1, VPH1, TPO4, RIM20, YPK9, YOR292C, TIM18, SPS4, GNT1, PMT3, LDB19, MYO2, SCD5, MRS2,
ALA1, KRE5, YOR342C, CIN1, MSC6, GDS1, PIP2, NUD1, ATF1, FRE5, FDH1, FEX1, YRF1-7, PBI1, MDL2, YPL264C, FUM1, CLN2, BBP1, HFI1, HUT1, USV1, FMP40, PCL8, THI6,
RKM1, TYW1, YIG1, APL5, GUP2, MF(ALPHA)1, MRN1, PPQ1, COX10, OYE3, BEM4, PEP4, RAD53, KES1, GIP3, TBF1, HHO1, KAP120, HOS3, BEM3, MSY1, EEB1, SSU1, GLR1, YDC1,
GPI2, GCR1, YTA6, UBP16, RGL1, MNN9, SSN3, ISM1, PMA2, SVL3, SMA1, VTC3, CTF19, SWI1, HST2, RRP12, NCR1, YPR003C, AIM45, MCM4, AGC1, SDD4, YME1, SRO7, MSF1,
ATG11, YPR063C, TKL1, GRS2, YPR089W, NVJ2, TMH18, RGC1, HOB2, THI22, AXL1, CTR1, ANT1, CTF4, MEP3, LOA1, KAR3, ASN1, YPR147C, NCE102, TPO3, TDA6, KRE6, GPH1, BET2,
GDB1, ATG13, PZF1, OPT2, HRA1, GDH3, CNE1, GEM1, ERV46, CDC24, GIP4, DRS2, LTE1, PMT2, FUN26, CCR4, PSK1, TPD3, SPO7, ERP2, TFC3, ERP1, SWD1, RFA1, FLO1,
SRO77, SEA4, RTG3, SFT2, ATP1, AVT5, BOI1, PET112, NUP170, ILS1, UBP13, SEF1, KIP1, SHP1, PTC3, SAS3, MOH1, RRT1, EDE1, COR1, NCL1, PIM1, RFT1, PEP1, SCT1,
LAA2, HTA2, HTB2, NTH2, COQ1, UGA2, HHF1, GAL10, CHS3, YPK3, CDS1, EDS1, CSG2, SCO1, ATP3, FAT1, QDR3, TCM62, REB1, YRO2, AKL1, BAP2, PFF1, ECM33, SPT7,
IST2, POL30, TOK1, SRS2, GWT1, DPB11, ARP4, NET1, SMC3, YJL068C, COA3, LAS21, NUP82, BNA3, YHC3, BIT61, TDH1, IRC8, SDH9, NUP192, VPS53, YBR221W-A, YDR098C-B, YDR098C-A, CSH1,
YDR316W-B, YDR365W-B, YER160C, YER138C, YGR035W-A, YHR175W-A, YLR157C-B, YLR035C-A, YLR154C-H, YLR157C-A, RRT15, YLR227W-B, YLR285C-A, YMR045C, YNL277W-A, YNL284C-B, YOL038C-A, MIP6, YOR142W-B, YPR158C-D, YPR137C-B, AAP1, SNR51, SNR64, YBR012W-B,
YDR210C-D, YDR210W-B, YDR261C-D, YGR161W-B, YNL054W-B, YOR192C-B, YPR158W-B, YNCJ0006W, YDR524W-C, RUF21, RDN5-1, RDT1, YCL048W-A, YGL194C-A, RDN5-2

RNA-seq analysis - TF Over-expression vs WT (indirect evidence; Cromie 2017, PMID 28673928). Strain F45. Condition: Yeast cultures were grown in synthetic (SM) or rich (YP) medium to OD 600 of 1.0. Genes negatively regulated (1360):
NHP6B, YBR090C, TIM12, RXT2, MMS4, FES1, EXO84, YMC2, SND3, AIM3, CMD1, RAD16, TEF2, MUD1, TPS1, BMT2, MAK5, RPB5, CNS1, YSY6, SSE2, NPL4, SMP1, YPC1, RPL21A,
